Published model iPP668: Fatty Acid Metabolism
Organism: an organism that the file does not name
27 reactions.
The model file names no subsystems; reactions are grouped by the subsystem or pathway that their identifiers have in BiGG, VMH, KEGG or MetaCyc, so a group may be only a fragment of its pathway.

- 3odcoa + coa -> accoa + occoa in the glyoxysome. Acetyl CoA C acetyltransferase  octanoyl CoA   peroxisomal (EC 2.3.1.16, 2.3.1.9), no gene assigned.
- accoa + crn <-> acrn + coa in the glyoxysome. Carnitine O acetyltransferase  reverse direction  peroxisomal (EC 2.3.1.7), no gene assigned.
- 3oddcoa + coa -> accoa + dcacoa in the glyoxysome. Acetyl CoA C acyltransferase  decanoyl CoA   peroxisomal (EC 2.3.1.9), no gene assigned.
- 3otdcoa + coa -> accoa + ddcacoa in the glyoxysome. Acetyl CoA C acetyltransferase  dodecanoyl   peroxisomal (EC 2.3.1.16, 2.3.1.9), no gene assigned.
- 3ohdcoa + coa -> accoa + tdcoa in the glyoxysome. Acetyl CoA acyltransferase  tetradecanoyl CoA   peroxisomal (EC 2.3.1.155, 2.3.1.16, 2.3.1.9), no gene assigned.
- 3ohodcoa + coa -> accoa + pmtcoa in the glyoxysome. Acetyl CoA acyltransferase  hexadecanoyl CoA   peroxisomal, no gene assigned.
- o2 + pmtcoa -> h2o2 + hdd2coa in the glyoxysome. Acyl CoA oxidase  hexadecanoyl CoA   peroxisomal, no gene assigned.
- h2o + pmtcoa -> coa + h + hdca in the glyoxysome. Peroxisomal acyl CoA thioesterase (EC 3.1.2.2, 3.1.2.22), no gene assigned.
- 3ohxccoa + coa -> accoa + ttccoa in the glyoxysome. Acetyl CoA acyltransferase  tetracosanoyl CoA   peroxisomal, no gene assigned.
- acrn + coa <-> accoa + crn in the mitochondria. Carnitine O aceyltransferase  mitochondrial (EC 2.3.1.7), no gene assigned.
- h + nadph + o2 + pmtcoa -> 2 h2o + hdcoa + nadp in the cytoplasm. Palmitoyl CoA desaturase  n C160CoA   n C161CoA (EC 1.14.19.1), no gene assigned.
- h + nadph + o2 + stcoa -> 2 h2o + nadp + odecoa in the cytoplasm. Stearoyl CoA desaturase  n C180CoA   n C181CoA (EC 1.14.19.1), no gene assigned.
- h2o + ocdcaACP <-> ACP + h + ocdca in the cytoplasm. Fatty acyl ACP hydrolase (EC 3.1.2.14), no gene assigned.
- h2o + octeACP <-> ACP + h + ocdcea in the cytoplasm. Fatty acyl ACP hydrolase (EC 3.1.2.14), no gene assigned.
- h2o + ocdcyaACP <-> ACP + h + ocdcya in the cytoplasm. Fatty acyl ACP hydrolase, no gene assigned.
- 9 h + 3 malcoa + 6 nadph + ocdca -> 3 co2 + 3 coa + 3 h2o + 6 nadp + ttc in the cytoplasm. Fatty acid synthase  n C240   lumped reaction, no gene assigned.
- 3 h + malcoa + 2 nadph + ttc -> co2 + coa + h2o + hexc + 2 nadp in the cytoplasm. Fatty acid synthase  n C260, no gene assigned.
- atp + coa + ttdcea <-> amp + ppi + tdecoa in the cytoplasm. Fatty acid  CoA ligase  tetradecenoate (EC 6.2.1.3), no gene assigned.
- accoa + 8 h + 3 malcoa + 6 nadph -> 3 co2 + 4 coa + 2 h2o + 6 nadp + octa in the cytoplasm. Fatty acid synthase  n C80   lumped reaction (EC 2.3.1.85), no gene assigned.
- 3 h + malcoa + 2 nadph + octa -> co2 + coa + dca + h2o + 2 nadp in the cytoplasm. Fatty acid synthase  n C100 (EC 2.3.1.85), no gene assigned.
- dca + 3 h + malcoa + 2 nadph -> co2 + coa + ddca + h2o + 2 nadp in the cytoplasm. Fatty acid synthase  n C120 (EC 2.3.1.85), no gene assigned.
- ddca + 3 h + malcoa + 2 nadph -> co2 + coa + h2o + 2 nadp + ttdca in the cytoplasm. Fatty acid synthase  n C140 (EC 2.3.1.85), no gene assigned.
- 3 h + malcoa + 2 nadph + ttdca -> co2 + coa + h2o + hdca + 2 nadp in the cytoplasm. Fatty acid synthase  n C160 (EC 2.3.1.85), no gene assigned.
- 3 h + hdca + malcoa + 2 nadph -> co2 + coa + h2o + 2 nadp + ocdca in the cytoplasm. Fatty acid synthase  n C180 (EC 2.3.1.85), no gene assigned.
- 4 h + hdca + malcoa + 3 nadph + o2 -> co2 + coa + 3 h2o + 3 nadp + ocdcea in the cytoplasm. Fatty acid synthase  n C181, no gene assigned.
- 4 h + malcoa + 3 nadph + o2 + ttdca -> co2 + coa + 3 h2o + hdcea + 3 nadp in the cytoplasm. Fatty acid synthase  n C161, no gene assigned.
- ACP + malcoa <-> coa + malACP in the mitochondria. Malonyl CoA ACP transacylase  mitochondrial (EC 2.3.1.-, 2.3.1.0, 2.3.1.39), no gene assigned.